Chorismate biosynthesis in Photobacterium profundum (strain SS9)

Class: Metabolic intermediate biosynthesis

Sub-pathway: chorismate from D-erythrose 4-phosphate and phosphoenolpyruvate
Step 2 of 7: 3-dehydroquinate synthase, gene aroB (PBPRA0281), UniProt Q6LVF5, EC 4.2.3.4
  7-phospho-2-dehydro-3-deoxy-D-arabino-heptonate = 3-dehydroquinate + phosphate [RHEA:21968]
  Cofactors: Co(2+), Zn(2+), NAD(+)
  Location: Cytoplasm
  Function: Catalyzes the conversion of 3-deoxy-D-arabino-heptulosonate 7-phosphate (DAHP) to dehydroquinate (DHQ).
  Evidence for the pathway: by sequence model
Step 3 of 7: 3-dehydroquinate dehydratase, gene aroQ (PBPRA3404), UniProt Q6LLZ0, EC 4.2.1.10
  3-dehydroquinate = 3-dehydroshikimate + H2O [RHEA:21096]
  Function: Catalyzes a trans-dehydration via an enolate intermediate.
  Evidence for the pathway: by sequence model
Step 4 of 7: Shikimate dehydrogenase (NADP(+)), gene aroE (PBPRA3571), UniProt Q6LLK1, EC 1.1.1.25
  shikimate + NADP(+) = 3-dehydroshikimate + NADPH + H(+) [RHEA:17737]
  Evidence for the pathway: by sequence model
Step 5 of 7: Shikimate kinase, gene aroK (PBPRA0280), UniProt Q6LVF6, EC 2.7.1.71
  shikimate + ATP = 3-phosphoshikimate + ADP + H(+) [RHEA:13121]
  Cofactors: Mg(2+)
  Location: Cytoplasm
  Function: Catalyzes the specific phosphorylation of the 3-hydroxyl group of shikimic acid using ATP as a cosubstrate.
  Evidence for the pathway: by sequence model
Step 6 of 7: 3-phosphoshikimate 1-carboxyvinyltransferase, gene aroA (PBPRA2452), UniProt Q6LPE1, EC 2.5.1.19
  3-phosphoshikimate + phosphoenolpyruvate => 5-O-(1-carboxyvinyl)-3-phosphoshikimate + phosphate [RHEA:21256]
  Location: Cytoplasm
  Evidence for the pathway: by sequence model
Step 7 of 7: Chorismate synthase, gene aroC (PBPRA2714), UniProt Q6LNN4, EC 4.2.3.5
  5-O-(1-carboxyvinyl)-3-phosphoshikimate = chorismate + phosphate [RHEA:21020]
  Cofactors: FMNH2
  Evidence for the pathway: by sequence model
